colicin-I
KEGG ortholog K29175
Symbol: cia_b
